EC 1.1.1.22: UDP-glucose 6-dehydrogenase (BRENDA) (part 1 of 6)
Reaction: UDP-alpha-D-glucose + 2 NAD+ + H2O = UDP-alpha-D-glucuronate + 2 NADH + 2 H+
Class: Oxidoreductases > Acting on the CH-OH group of donors > With NAD+ or NADP+ as acceptor
Synonyms: ADH-like UDP-glucose dehydrogenase, AglM, BceC, Cj1441c, dehydrogenase, uridine diphosphoglucose, dual specificity UDP-glucose dehydrogenase, GbUGD, GH_D12G1806, HasB, HasB2, HVO_1531, jekyll m151, kfiD, PA2022, PA3559, PH02Gene21682, sqv-4, Sugarless protein, UDG1, UDP-alpha-D-glucose:NAD oxidoreductase, UDP-D-glucose dehydrogenase, UDP-GDH, UDP-Glc dehydrogenase, UDP-Glc DH, UDP-GlcDH, UDP-GlcDHase, UDP-glucose dehydrogenase, UDPDH, UDPG dehydrogenase, UDPG-DH, UDPG:NAD oxidoreductase, UDPGD, UDPGDH, UDPGDH-A, UDPGDH-B, UDPGlc dehydrogenase, UDPglucose dehydrogenase, UDPglucose:NAD+ oxidoreductase, Ugd, UGD1, Ugd2, UgdG, UGDH, UGDH4, uridine diphosphate D-glucose dehydrogenase, uridine diphosphate glucose dehydrogenase, uridine diphosphate glucose-6-dehydrogenase, uridine diphosphate-glucose dehydrogenase, uridine diphosphoglucose dehydrogenase, uridine-5'-diphosphoglucose dehydrogenase, uridyl phosphate dehydrogenase, VNG1048G, VNG_1048G
BRENDA pathways: non-pathway related
KEGG pathways: Amino sugar and nucleotide sugar metabolism; Ascorbate and aldarate metabolism; Pentose and glucuronate interconversions
MetaCyc pathways: UDP-alpha-D-glucuronate biosynthesis (from UDP-glucose); teichuronic acid biosynthesis (B. subtilis 168)

Protein:
- Bos taurus, Escherichia coli, Lilium longiflorum, Rattus norvegicus, Papiliotrema laurentii, Gallus gallus, Cavia porcellus, Homo sapiens, Glycine max, Streptococcus pyogenes, Oryctolagus cuniculus, Zea mays, Arabidopsis thaliana, Aliivibrio fischeri, Capra hircus, Gossypium hirsutum, Streptococcus equi subsp. zooepidemicus, Akkermansia muciniphila, Phyllostachys edulis [Jaenicke 1986, Schiller 1976, Schiller 1973, Davies 1972, Sivaswami 1972, Molz 1971, Ankel 1966, Neufeld 1965, Reen 1993, Grubb 1993, Sieberth 1995, Hempel 1994, Stewart 1999, Ge 2004, Beauchef 2005, Kaerkoenen 2005, Huh 2005a, Huh 2005b, Kaerkoenen 2006, Huh 2006, Easley 2007, Huh 2007, Klinghammer 2007, Maneix 2008, Hwang 2008]
- further papers [Ariyakumar 2009, Huang 2009, Wei 2009, Banerjee 2011, Jia 2020, Chen 2019, Wei 2017, Yang 2020]
- FHA0; Streptococcus equi subsp. zooepidemicus, Streptococcus equi subsp. zooepidemicus FHA0 [Sheng 2009]
- calf; Bos taurus [Druzhinina 1975, Goldberg 1963, Neufeld 1965, Strominger 1957]
- gene bceC; Burkholderia cepacia, Burkholderia cepacia IST408 [Rocha 2010]
- group A; Streptococcus pyogenes [Campbell 1997]
- hybrid; Saccharum spp. [Turner 2002]
- originally isolated from the lymph nodes of patients with chronic granulomatous disease (CGD); Granulibacter bethesdensis [Wei 2015]
- overexpression of enzyme plus transformation of gene cluster for K5 polysaccharide production; Escherichia coli [Roman 2003]
- pea; Pisum sativum [Neufeld 1965]
- recombinant enzyme; Glycine max [Hinterberg 2002]
- several strains; serotype K30, several strains; Escherichia coli [Mainprize 2013]
- strain ATCC 31461; Sphingomonas elodea [Granja 2007]
- two-dimensional IEF SDS-PAGE showed several isoforms of the purified enzyme; Phaseolus vulgaris [Robertson 1996]
- A0A0E4FJQ1; Larix gmelinii [Li 2017]
- A0A2H4ZRD7; Acinetobacter baumannii [Kasimova 2018]
- aglM (D4GYH5); Haloferax volcanii, Haloferax volcanii DSM 3757, Haloferax volcanii ATCC 29605 [Yurist-Doutsch 2010, Kandiba 2016]
- C9E261; Burkholderia cepacia [Rocha 2011]
- hasB (P0C0F5) (isoform HasB); Streptococcus pyogenes M1 GAS, Streptococcus pyogenes M1 GAS 5448 [Cole 2012]
- kfiD (Q0P8H3) (serotype O:2); Campylobacter jejuni subsp. jejuni, Campylobacter jejuni subsp. jejuni ATCC 700819 [Riegert 2021]
- NX02_04625 (W0A856); Sphingomonas sanxanigenens, Sphingomonas sanxanigenens NX02 [Wu 2015]
- Pisl_1505 (A1RUM9); Pyrobaculum islandicum [Sakuraba 2012, Satomura 2011]
- PpUGD1 (L0N5L6); Prunus persica [Sato 2013]
- Q6IVK8 (cultivar NVS or K326); Nicotiana tabacum [Bindschedler 2005]
- SPy_0542 (Q9A0Z5) (isoform HasB2); Streptococcus pyogenes, Streptococcus pyogenes 5448 [Cole 2012]
- sqv-4 (Q19905); Caenorhabditis elegans [Hwang 2002, Beattie 2019]
- udg (B4EB36), bceC (B4EMQ8), BCAM2034 (B4EN77); Burkholderia cenocepacia J2315 [Loutet 2009]
- udg (O86422), PA3559 (Q9HY58) (udg (O86422): isoform PA2022, constitutively expressed; PA3559 (Q9HY58): isoform PA3559, expressed primarily in low concentrations of Mg2+); Pseudomonas aeruginosa [Hung 2007]
- udg1 (Q9HQQ9); Halobacterium salinarum, Halobacterium salinarum ATCC 700922 [Kandiba 2016]
- UDPGDH (B5L017); Phoma herbarum, Phoma herbarum YS4108 [Zhou 2011]
- ugd (C3VI43) (gene ugd); Proteus mirabilis [Jiang 2010]
- UGD4 (Q9FM01), UGD3 (Q9LF33), UGD2 (Q9LIA8), At3g01010 (Q9MAB5) (UGD4 (Q9FM01): syncytia induced by nematode Heterodera schachtii; UGD3 (Q9LF33): syncytia induced by nematode Heterodera schachtii; UGD2 (Q9LIA8): syncytia induced by nematode Heterodera schachtii; At3g01010 (Q9MAB5): syncytia induced by nematode Heterodera schachtii); Arabidopsis thaliana [Siddique 2009]
- ugdG (A4UTT2); Sphingomonas elodea, Sphingomonas elodea ATCC 31461 [Barbas 2013]
- ugdh (A8WGP7); Danio rerio [Hengel 2020]
- UGDH (O60701); Homo sapiens [Lee 2009, Sennett 2011, Sennett 2012, Kadirvelraj 2013, Egger 2012, Rajakannan 2011, Hyde 2013, Grady 2016, Beattie 2017, Beattie 2018, Vitale 2021, Weyler 2016, Teoh 2020, Lin 2020, Scoglio 2016, Hengel 2020, Arnold 2020]
- UGDH (O60701) (chemically synthesized gene expressed in Escherichia coli); Homo sapiens [Huh 2004]
- UGDH (O60701) (recombinant His-tagged enzyme); Homo sapiens [Sommer 2004]
- Ugdh (O70475); Mus musculus [Teoh 2020]
- ugdh (Q9SQJ1) (induction by short-term feeding with sucrose, sorbitol, ethylene glycol or light exposure); Populus tremula x Populus tremuloides [Johansson 2002]
- ugdh.S (Q56R95); Xenopus laevis [Vigetti 2006]

Reaction and mechanism:
- UDP-alpha-D-glucose + 2 NAD+ + H2O = UDP-alpha-D-glucuronate + 2 NADH + 2 H+ (also shows alcohol dehydrogenase activity); Phaseolus vulgaris, Bos taurus [Robertson 1996, Hempel 1994]
- UDP-alpha-D-glucose + 2 NAD+ + H2O = UDP-alpha-D-glucuronate + 2 NADH + 2 H+ (also shows aldehyde dehydrogenase activity); Bos taurus [Hempel 1994]
- UDP-alpha-D-glucose + 2 NAD+ + H2O = UDP-alpha-D-glucuronate + 2 NADH + 2 H+ (bi-uni-uni-bi mechanism); Saccharum spp. [Turner 2002]
- UDP-alpha-D-glucose + 2 NAD+ + H2O = UDP-alpha-D-glucuronate + 2 NADH + 2 H+ (mechanism, ordered water molecule H-bonded to T118 serves as catalytic base in hydride transfer); Streptococcus pyogenes [Ge 2004]
- UDP-alpha-D-glucose + 2 NAD+ + H2O = UDP-alpha-D-glucuronate + 2 NADH + 2 H+ (ping-pong reaction mechanism); Streptococcus pyogenes [Campbell 1997]
- UDP-alpha-D-glucose + 2 NAD+ + H2O = UDP-alpha-D-glucuronate + 2 NADH + 2 H+ (reaction mechanism, C275 provides SH-group in the catalytic centre); Bos taurus [Hempel 1994]
- UDP-alpha-D-glucose + 2 NAD+ + H2O = UDP-alpha-D-glucuronate + 2 NADH + 2 H+ (the enzyme is also binds RNA and acts as a ribonuclease); Sphingomonas elodea [Barbas 2013]
- UDP-alpha-D-glucose + 2 NAD+ + H2O = UDP-alpha-D-glucuronate + 2 NADH + 2 H+ (two-step reaction, reaction mechanism); Glycine max [Stewart 1999]

Natural substrates and products:
- the transient capacity to dissociate and reorganize the hydrogen bond network at the interface between dimeric units is an important element of the normal catalytic cycle; Homo sapiens [Hyde 2013]
- UDP-alpha-D-glucose + 2 NAD+ + H2O -> UDP-alpha-D-glucuronate + 2 NADH + 2 H+; Pyrobaculum islandicum, Sphingomonas elodea, Sphingomonas elodea ATCC 31461, Escherichia coli, Homo sapiens, Haloferax volcanii, Halobacterium salinarum, Haloferax volcanii ATCC 29605, Halobacterium salinarum ATCC 700922 [Satomura 2011, Barbas 2013, Mainprize 2013, Hyde 2013, Kandiba 2016]
- UDP-alpha-D-glucose + 2 NAD+ + H2O -> UDP-alpha-D-glucuronate + 2 NADH + 2 H+ (product: UDP-alpha-D-glucuronate is a precursor in the synthesis of many exopolysaccharides); Sphingomonas sanxanigenens, Sphingomonas sanxanigenens NX02 [Wu 2015]
- UDP-alpha-D-glucose + 2 NAD+ + H2O -> UDP-alpha-D-glucuronate + 2 NADH + 2 H+ (product: UDP-glucuronate is a key sugar nucleotide involved in biosynthesis of the plant cell wall); Larix gmelinii [Li 2017]
- UDP-alpha-D-glucose + 2 NAD+ + H2O -> UDP-alpha-D-glucuronate + 2 NADH + 2 H+ (product: UDP-glucuronic acid is a key precursor in the biosynthesis of glycoconjugates); Granulibacter bethesdensis [Wei 2015]
- UDP-alpha-D-glucose + 2 NAD+ + H2O -> UDP-alpha-D-glucuronate + 2 NADH + 2 H+ (the enzyme is involved in protein N-glycosylation); Haloferax volcanii, Haloferax volcanii DSM 3757 [Yurist-Doutsch 2010]
- UDP-glucose + 2 NAD+ + H2O -> UDP-glucuronate + 2 NADH + 2 H+ (UDPGDH-A activity has a more important role than UDPGDH-B in synthesis of UDP-glucuronate); Zea mays [Kaerkoenen 2005]
- UDP-glucose + 2 NAD+ + H2O -> UDP-glucuronate + 2 NADH + 2 H+ (several different UDPGDH isoenzymes contribute to UDP-glucuronate and hence wall matrix biosynthesis in maize); Zea mays [Kaerkoenen 2006]
- UDP-glucose + 2 NAD+ + H2O -> UDP-glucuronate + 2 NADH + 2 H+ (the enzyme has a crucial role during development of Xenopus laevis. Silencing of UGDH decreases glycosaminoglycan synthesis causing severe embryonic malformations because of defective gastrulation process); Xenopus laevis [Vigetti 2006]
- UDP-glucose + 2 NAD+ + H2O -> UDP-glucuronic acid + 2 NADH + 2 H+; Burkholderia cepacia, Burkholderia cepacia IST408, Proteus mirabilis, Homo sapiens [Rocha 2010, Jiang 2010, Wei 2009]
- UDPglucose + NAD+ + H2O -> UDPglucuronate + NADH; Bos taurus, Escherichia coli, Rattus norvegicus, Papiliotrema laurentii, Gallus gallus, Pisum sativum, Phaseolus vulgaris, Cavia porcellus, Homo sapiens, Glycine max [Jaenicke 1986, Druzhinina 1975, Schiller 1976, Schiller 1973, Sivaswami 1972, Molz 1971, Ankel 1966, Goldberg 1963, Neufeld 1965, Strominger 1957, Robertson 1996, Reen 1993, Grubb 1993, Sieberth 1995, Hempel 1994, Stewart 1999]
- UDPglucose + NAD+ + H2O -> UDPglucuronate + NADH (delivers glucuronic acid for the formation of a antiphagocytic polysaccharide capsule that is required for virulence of pathogenic bacteria); Streptococcus pyogenes [Campbell 1997]
- UDPglucose + NAD+ + H2O -> UDPglucuronate + NADH (first step of a branched pathway leading to plant cell-wall polysaccharides which contain glucuronic and galacturonic acids and the pentoses xylose, arabinose and apiose); Lilium longiflorum [Davies 1972]

References:
[Jaenicke 1986] Jaenicke, R.; Rudolph, R.; Biochemistry 25, 7283-7287 (1986) Dissociation and in vitro reconstitution of bovine liver uridine diphosphoglucose dehydrogenase. The paired subunit nature of the enzyme
[Druzhinina 1975] Druzhinina, T.N.; Kusov, Y.Y.; Shibaev, V.N.; Kochetkov, N.K.; Biely, P.; Biochim. Biophys. Acta 381, 301-307 (1975) Uridine diphosphate 2-deoxyglucose. Chemical synthesis, enzymic oxidation and epimerization
[Schiller 1976] Schiller, J.G.; Lamy, F.; Frazier, R.; Feingold, D.S. UDP-glucose dehydrogenase from Escherichia coli. Purification and subunit structure (1976), Biochim. Biophys. Acta, 453, 418-425.
[Schiller 1973] Schiller, J.G.; Bowser, A.M.; Feingold, D.S. Partial purification and properties of UDPG dehydrogenase from Escherichia coli (1973), Biochim. Biophys. Acta, 293, 1-10.
[Davies 1972] Davies, M.D.; Dickinson, D.B. Properties of uridine diphosphoglucose dehydrogenase from pollen of Lilium longiflorum (1972), Arch. Biochem. Biophys., 152, 53-61.
[Sivaswami 1972] Sivaswami, A.; Kelkar, S.M.; Nadkarni, G.B. Uridine diphosphoglucose dehydrogenase from rat liver: purification and effect of pH on regulatory properties (1972), Biochim. Biophys. Acta, 276, 43-52.
[Molz 1971] Molz, R.J.; Danishefsky, I. Uridine diphosphate glucose dehydrogenase of rat tissue (1971), Biochim. Biophys. Acta, 250, 6-13.
[Ankel 1966] Ankel, H.; Ankel, E.; Feingold, D.S. Biosynthesis of uridine diphosphate D-xylose. 3. Uridine diphosphate D-glucose dehydrogenase of Cryptococcus laurentii (1966), Biochemistry, 5, 1864-1869.
[Goldberg 1963] Goldberg, N.D.; Dahl, J.L.; Parks, R.E.; J. Biol. Chem. 238, 3109-3114 (1963) pH dependence of the reactions with the 5-fluorouracil and 6-azauracil analogues of uridine diphosphate glucose
[Neufeld 1965] Neufeld, E.F.; Hall, C.W. Inhibition of the UDP-D-glucose dehydrogenase by UDP-D-xylose: a possible regulatory mechanism (1965), Biochem. Biophys. Res. Commun., 19, 456-461.
[Strominger 1957] Strominger, J.L.; Maxwell, E.S.; Axelrod, J.; Kalckar, H.M. Enzymatic formation of uridine diphosphoglucuronic acid (1957), J. Biol. Chem., 224, 79-90.
[Campbell 1997] Campbell, R.E.; Sala, R.F.; van de Rijn, I.; Tanner, M.E. Properties and kinetic analysis of UDP-glucose dehydrogenase from group A streptococci (1997), J. Biol. Chem., 272, 3416-3422.
[Robertson 1996] Robertson, D.; Smith, C; Bolwell, G.P. Inducible UDP-glucose dehydrogenase from french bean (Phaseolus vulgaris L.) locates to vascular tissue and has alcohol dehydrogenase activity (1996), Biochem. J., 313, 311-317.
[Reen 1993] Reen, R.K.; Jamwal, D.S.; Taneja, S.C.; Koul, J.L.; Dubey, R.K.; Wiebel, F.J.; Singh, J. Impairment of UDP-glucose dehydrogenase and glucuronidation activities in liver and small intestine of rat and guinea pig in vitro by piperine (1993), Biochem. Pharmacol., 46, 229-238.
[Grubb 1993] Grubb, M.F.; Kasofsky, J.; Strong, J.; Anderson, L.W.; Cysyk, R.L. Serum stimulation of UDP-glucose dehydrogenase activity in swiss 3T3 fibroblasts (1993), Biochem. Mol. Biol. Int., 30, 819-827.
[Sieberth 1995] Sieberth, V.; Rigg, G.P.; Roberts, I.S.; Jann, K. Expression and characterization of UDPGlc dehydrogenase (Kfid), which is encoded in the type-specific region 2 of the Escherichia coli K5 capsule genes (1995), J. Bacteriol., 177, 4562-4565.
[Hempel 1994] Hempel, J.; Perozich, J.; Romovacek, H.; Hinich, A.; Kuo, I.; Feingold, D.S. UDP-glucose dehydrogenase from bovine liver: primary structure and relationship to other dehydrogenases (1994), Protein Sci., 3, 1074-1080.
[Stewart 1999] Stewart, D.C.; Copeland, L. Kinetic properties of UDP-glucose dehydrogenase from soybean nodules (1999), Plant Sci., 147, 119-125.
[Turner 2002] Turner, W.; Botha, F.C. Purification and kinetic properties of UDP-glucose dehydrogenase from sugarcane (2002), Arch. Biochem. Biophys., 407, 209-216.
[Roman 2003] Roman, E.; Roberts, I.; Lidholt, K.; Kusche-Gullberg, M. Overexpression of UDP-glucose dehydrogenase in Escherichia coli results in decreased biosynthesis of K5 polysaccharide (2003), Biochem. J., 374, 767-772.
[Johansson 2002] Johansson, H.; Sterky, F.; Amini, B.; Lundeberg, J.; Kleczkowski, L.A. Molecular cloning and characterization of a cDNA encoding poplar UDP-glucose dehydrogenase, a key gene of hemicellulose/pectin formation (2002), Biochim. Biophys. Acta, 1576, 53-58.
[Ge 2004] Ge, X.; Penney, L.C.; van de Rijn, I.; Tanner, M.E. Active site residues and mechanism of UDP-glucose dehydrogenase (2004), Eur. J. Biochem., 271, 14-22.
[Sommer 2004] Sommer, B.J.; Barycki, J.J.; Simpson, M.A. Characterization of human UDP-glucose dehydrogenase. CYS-276 is required for the second of two successive oxidations (2004), J. Biol. Chem., 279, 23590-23596.
[Huh 2004] Huh, J.W.; Yoon, H.Y.; Lee, H.J.; Choi, W.B.; Yang, S.J.; Cho, S.W. Importance of Gly-13 for the coenzyme binding of human UDP-glucose dehydrogenase (2004), J. Biol. Chem., 279, 37491-37498.
[Hinterberg 2002] Hinterberg, B.; Klos, C.; Tenhaken, R. Recombinant UDP-glucose dehydrogenase from soybean (2002), Plant Physiol. Biochem., 40, 1011-1017.
[Hwang 2002] Hwang, H.Y.; Horvitz, H.R. The Caenorhabditis elegans vulval morphogenesis gene sqv-4 encodes a UDP-glucose dehydrogenase that is temporally and spatially regulated (2002), Proc. Natl. Acad. Sci. USA, 99, 14224-14229.
[Bindschedler 2005] Bindschedler, L.V.; Wheatley, E.; Gay, E.; Cole, J.; Cottage, A.; Bolwell, G.P. Characterisation and expression of the pathway from UDP-glucose to UDP-xylose in differentiating tobacco tissue (2005), Plant Mol. Biol., 57, 285-301.
[Beauchef 2005] Beauchef, G.; Kypriotou, M.; Chadjichristos, C.; Widom, R.L.; Poree, B.; Renard, E.; Moslemi, S.; Wegrowski, Y.; Maquart, F.X.; Pujol, J.P.; Galera, P. c-Krox down-regulates the expression of UDP-glucose dehydrogenase in chondrocytes (2005), Biochem. Biophys. Res. Commun., 333, 1123-1131.
[Kaerkoenen 2005] Kaerkoenen, A.; Murigneux, A.; Martinant, J.P.; Pepey, E.; Tatout, C.; Dudley, B.J.; Fry, S.C. UDP-glucose dehydrogenases of maize: a role in cell wall pentose biosynthesis (2005), Biochem. J., 391, 409-415.
[Huh 2005a] Huh, J.W.; Lee, H.J.; Choi, M.M.; Yang, S.J.; Yoon, S.Y.; Kim, D.W.; Kim, S.Y.; Choi, S.Y.; Cho, S.W. Identification of a UDP-glucose-binding site of human UDP-glucose dehydrogenase by photoaffinity labeling and cassette mutagenesis (2005), Bioconjug. Chem., 16, 710-716.
[Huh 2005b] Huh, J.W.; Choi, M.M.; Yang, S.J.; Yoon, S.Y.; Choi, S.Y.; Cho, S.W. Inhibition of human UDP-glucose dehydrogenase expression using siRNA expression vector in breast cancer cells (2005), Biotechnol. Lett., 27, 1229-1232.
[Vigetti 2006] Vigetti, D.; Ori, M.; Viola, M.; Genasetti, A.; Karousou, E.; Rizzi, M.; Pallotti, F.; Nardi, I.; Hascall, V.C.; De Luca, G.; Passi, A. Molecular cloning and characterization of UDP-glucose dehydrogenase from the amphibian Xenopus laevis and its involvement in hyaluronan synthesis (2006), J. Biol. Chem., 281, 8254-8263.
[Kaerkoenen 2006] Kaerkoenen, A.; Fry, S.C. Novel characteristics of UDP-glucose dehydrogenase activities in maize: non-involvement of alcohol dehydrogenases in cell wall polysaccharide biosynthesis (2006), Planta, 223, 858-870.
[Huh 2006] Huh, J.W.; Robinson, R.C.; Lee, H.S.; Lee, J.I.; Heo, Y.S.; Kim, H.T.; Lee, H.J.; Cho, S.W.; Choe, H. Expression, purification, crystallization, and preliminary X-ray analysis of the human UDP-glucose dehydrogenase (2006), Protein Pept. Lett., 13, 859-862.
[Granja 2007] Granja, A.T.; Popescu, A.; Marques, A.R.; Sa-Correia, I.; Fialho, A.M. Biochemical characterization and phylogenetic analysis of UDP-glucose dehydrogenase from the gellan gum producer Sphingomonas elodea ATCC 31461 (2007), Appl. Microbiol. Biotechnol., 76, 1319-1327.
[Easley 2007] Easley, K.E.; Sommer, B.J.; Boanca, G.; Barycki, J.J.; Simpson, M.A. Characterization of human UDP-glucose dehydrogenase reveals critical catalytic roles for lysine 220 and aspartate 280 (2007), Biochemistry, 46, 369-378.
[Huh 2007] Huh, J.W.; Yang, S.J.; Hwang, E.Y.; Choi, M.M.; Lee, H.J.; Kim, E.A.; Choi, S.Y.; Choi, J.; Hong, H.N.; Cho, S.W. Alteration of the quaternary structure of human UDP-glucose dehydrogenase by a double mutation (2007), J. Biochem. Mol. Biol., 40, 690-696.
[Hung 2007] Hung, R.J.; Chien, H.S.; Lin, R.Z.; Lin, C.T.; Vatsyayan, J.; Peng, H.L.; Chang, H.Y. Comparative analysis of two UDP-glucose dehydrogenases in Pseudomonas aeruginosa PAO1 (2007), J. Biol. Chem., 282, 17738-17748.
[Klinghammer 2007] Klinghammer, M.; Tenhaken, R. Genome-wide analysis of the UDP-glucose dehydrogenase gene family in Arabidopsis, a key enzyme for matrix polysaccharides in cell walls (2007), J. Exp. Bot., 58, 3609-3621.
[Maneix 2008] Maneix, L.; Beauchef, G.; Servent, A.; Wegrowski, Y.; Maquart, F.X.; Boujrad, N.; Flouriot, G.; Pujol, J.P.; Boumediene, K.; Galera, P.; Moslemi, S. 17Beta-oestradiol up-regulates the expression of a functional UDP-glucose dehydrogenase in articular chondrocytes: comparison with effects of cytokines and growth factors (2008), Rheumatology, 47, 281-288.
[Lee 2009] Lee, H.S.; Son, Y.J.; Chong, S.H.; Bae, J.Y.; Leem, C.H.; Jang, Y.J.; Choe, H. Computational analysis of the quaternary structural changes induced by point mutations in human UDP-glucose dehydrogenase (2009), Arch. Biochem. Biophys., 486, 35-43.
[Hwang 2008] Hwang, E.Y.; Huh, J.W.; Choi, M.M.; Choi, S.Y.; Hong, H.N.; Cho, S.W. Inhibitory effects of gallic acid and quercetin on UDP-glucose dehydrogenase activity (2008), FEBS Lett., 582, 3793-3797.
[Ariyakumar 2009] Ariyakumar, D.S.; Nishiguchi, M.K. Characterization of two host-specific genes, mannose-sensitive hemagglutinin (mshA) and uridyl phosphate dehydrogenase (UDPDH) that are involved in the Vibrio fischeri-Euprymna tasmanica mutualism (2009), FEMS Microbiol. Lett., 299, 65-73.
[Huang 2009] Huang, D.; Casale, G.P.; Tian, J.; Lele, S.M.; Pisarev, V.M.; Simpson, M.A.; Hemstreet, G.P. UDP-glucose dehydrogenase as a novel field-specific candidate biomarker of prostate cancer (2009), Int. J. Cancer, 126, 315-327.
[Sheng 2009] Sheng, J.Z.; Ling, P.X.; Zhu, X.Q.; Guo, X.P.; Zhang, T.M.; He, Y.L.; Wang, F.S. Use of induction promoters to regulate hyaluronan synthase and UDP-glucose-6-dehydrogenase of Streptococcus zooepidemicus expression in Lactococcus lactis: a case study of the regulation mechanism of hyaluronic acid polymer (2009), J. Appl. Microbiol., 107, 136-144.
[Loutet 2009] Loutet, S.A.; Bartholdson, S.J.; Govan, J.R.; Campopiano, D.J.; Valvano, M.A. Contributions of two UDP-glucose dehydrogenases to viability and polymyxin B resistance of Burkholderia cenocepacia (2009), Microbiology, 155, 2029-2039.
[Siddique 2009] Siddique, S.; Endres, S.; Atkins, J.M.; Szakasits, D.; Wieczorek, K.; Hofmann, J.; Blaukopf, C.; Urwin, P.E.; Tenhaken, R.; Grundler, F.M.; Kreil, D.P.; Bohlmann, H. Myo-inositol oxygenase genes are involved in the development of syncytia induced by Heterodera schachtii in Arabidopsis roots (2009), New Phytol., 184, 457-472.
[Rocha 2010] Rocha, J.; Popescu, A.O.; Sa-Correia, I.; Fialho, A.M.; Frazao, C. Cloning, expression, purification, crystallization and preliminary crystallographic studies of BceC, a UDP-glucose dehydrogenase from Burkholderia cepacia IST408 (2010), Acta Crystallogr. Sect. F, 66, 269-271.
[Jiang 2010] Jiang, S.S.; Lin, T.Y.; Wang, W.B.; Liu, M.C.; Hsueh, P.R.; Liaw, S.J. Characterization of UDP-glucose dehydrogenase and UDP-glucose pyrophosphorylase mutants of Proteus mirabilis: defectiveness in polymyxin B resistance, swarming, and virulence (2010), Antimicrob. Agents Chemother., 54, 2000-2009.
[Wei 2009] Wei, Q.; Galbenus, R.; Raza, A.; Cerny, R.L.; Simpson, M.A.; Cancer Res. 69, 2332-2339 (2009) Androgen-stimulated UDP-glucose dehydrogenase expression limits prostate androgen availability without impacting hyaluronan levels
[Sakuraba 2012] Sakuraba, H.; Kawai, T.; Yoneda, K.; Ohshima, T. Structure of a UDP-glucose dehydrogenase from the hyperthermophilic archaeon Pyrobaculum islandicum (2012), Acta Crystallogr. Sect. F, 68, 1003-1007.
[Satomura 2011] Satomura, T.; Kusumi, K.; Ohshima, T.; Sakuraba, H. Identification and characterization of UDP-glucose dehydrogenase from the hyperthermophilic archaon, Pyrobaculum islandicum (2011), Biosci. Biotechnol. Biochem., 75, 2049-2051.
[Sennett 2011] Sennett, N.C.; Kadirvelraj, R.; Wood, Z.A. Conformational flexibility in the allosteric regulation of human UDP-alpha-D-glucose 6-dehydrogenase (2011), Biochemistry, 50, 9651-9663.
[Sennett 2012] Sennett, N.C.; Kadirvelraj, R.; Wood, Z.A. Cofactor binding triggers a molecular switch to allosterically activate human UDP-alpha-D-glucose 6-dehydrogenase (2012), Biochemistry, 51, 9364-9374.
[Kadirvelraj 2013] Kadirvelraj, R.; Sennett, N.C.; Custer, G.S.; Phillips, R.S.; Wood, Z.A. Hysteresis and negative cooperativity in human UDP-glucose dehydrogenase (2013), Biochemistry, 52, 1456-1465.
[Rocha 2011] Rocha, J.; Popescu, A.O.; Borges, P.; Mil-Homens, D.; Moreira, L.M.; Sa-Correia, I.; Fialho, A.M.; Frazao, C. Structure of Burkholderia cepacia UDP-glucose dehydrogenase (UGD) BceC and role of Tyr10 in final hydrolysis of UGD thioester intermediate (2011), J. Bacteriol., 193, 3978-3987.
[Cole 2012] Cole, J.N.; Aziz, R.K.; Kuipers, K.; Timmer, A.M.; Nizet, V.; van Sorge, N.M. A conserved UDP-glucose dehydrogenase encoded outside the hasABC operon contributes to capsule biogenesis in group A Streptococcus (2012), J. Bacteriol., 194, 6154-6161.
[Egger 2012] Egger, S.; Chaikuad, A.; Klimacek, M.; Kavanagh, K.L.; Oppermann, U.; Nidetzky, B. Structural and kinetic evidence that catalytic reaction of human UDP-glucose 6-dehydrogenase involves covalent thiohemiacetal and thioester enzyme intermediates (2012), J. Biol. Chem., 287, 2119-2129.
[Banerjee 2011] Banerjee, N.; Bhattacharyya, D. UDP-glucose dehydrogenase from Capra hircus liver: Purification, partial characterization and evaluation as a coupling enzyme in UDP-galactose 4-epimerase assay (2011), J. Mol. Catal. B, 68, 37-43.
[Rajakannan 2011] Rajakannan, V.; Lee, H.S.; Chong, S.H.; Ryu, H.B.; Bae, J.Y.; Whang, E.Y.; Huh, J.W.; Cho, S.W.; Kang, L.W.; Choe, H.; Robinson, R.C. Structural basis of cooperativity in human UDP-glucose dehydrogenase (2011), PLoS ONE, 6, e25226.
[Zhou 2011] Zhou, T.; Song, Y.; Feng, M.; Tan, R. Cloning, expression and biochemical characterization of UDP-glucose 6-dehydrogenase, a key enzyme in the biosynthesis of an anti-tumor polysaccharide from the marine fungus Phoma herbarum YS4108 (2011), Process Biochem., 46, 2263-2268.
[Sato 2013] Sato, K.; Hihara, E.; Yamaguchi, M.; Kanahama, K.; Kanayama, Y. Possible role of a peach homolog of UDP-glucose dehydrogenase in fruit development (2013), Sci. Hortic., 150, 195-200.
[Yurist-Doutsch 2010] Yurist-Doutsch, S.; Magidovich, H.; Ventura, V.V.; Hitchen, P.G.; Dell, A.; Eichler, J. N-glycosylation in Archaea: on the coordinated actions of Haloferax volcanii AglF and AglM (2010), Mol. Microbiol., 75, 1047-1058.
[Wu 2015] Wu, M.; Huang, H.; Li, G.; Zhou, J.; Ma, T. Biochemical characterization and functional analysis of Udp-glucose dehydrogenase, in the synthesis of biopolymer Ss from Sphingomonas sanxanigenens NX02 (2015), Appl. Biochem. Microbiol., 51, 27-33.
[Barbas 2013] Barbas, A.; Popescu, A.; Frazao, C.; Arraiano, C.; Fialho, A. Rossmann-fold motifs can confer multiple functions to metabolic enzymes: RNA binding and ribonuclease activity of a UDP-glucose dehydrogenase (2013), Biochem. Biophys. Res. Commun., 430, 218-224.
[Li 2017] Li, N.; Chen, L.; Li, X.; Li, Q.; Zhang, W.; Takechi, K.; Takano, H.; Lin, X. Overexpression of UDP-glucose dehydrogenase from Larix gmelinii enhances growth and cold tolerance in transgenic Arabidopsis thaliana (2017), Biol. Plant., 61, 95-105.
[Mainprize 2013] Mainprize, I.L.; Bean, J.D.; Bouwman, C.; Kimber, M.S.; Whitfield, C.; J. Biol. Chem. 288, 23064-23074 (2013) The UDP-glucose dehydrogenase of Escherichia coli K-12 displays substrate inhibition by NAD that is relieved by nucleotide triphosphates
[Hyde 2013] Hyde, A.S.; Thelen, A.M.; Barycki, J.J.; Simpson, M.A. UDP-glucose dehydrogenase activity and optimal downstream cellular function require dynamic reorganization at the dimer-dimer subunit interfaces (2013), J. Biol. Chem., 288, 35049-35057.
[Kandiba 2016] Kandiba, L.; Eichler, J. AglM and VNG1048G, two haloarchaeal UDP-glucose dehydrogenases, show different salt-related behaviors (2016), Life, 6, pii: E31.
[Wei 2015] Wei, S.; Kulinich, A.; Duan, X.C.; Liu, L.; Voglmeir, J. Discovery and biochemical characterization of UDP-glucose dehydrogenase from Granulibacter bethesdensis (2015), Protein Pept. Lett., 22, 628-634.
[Beattie 2019] Beattie, N.R.; Keul, N.D.; Hicks Sirmans, T.N.; McDonald, W.E.; Talmadge, T.M.; Taujale, R.; Kannan, N.; Wood, Z.A. Conservation of atypical allostery in C. elegans UDP-glucose dehydrogenase (2019), ACS omega, 4, 16318-16329 .
[Grady 2016] Grady, G.; Thelen, A.; Albers, J.; Ju, T.; Guo, J.; Barycki, J.J.; Simpson, M.A. Inhibiting hexamer disassembly of human UDP-glucose dehydrogenase by photoactivated amino acid cross-linking (2016), Biochemistry, 55, 3157-3164 .
[Beattie 2017] Beattie, N.; Keul, N.; Sidlo, A.; Wood, Z. Allostery and hysteresis are coupled in human UDP-glucose dehydrogenase (2017), Biochemistry, 56, 202-211 .
[Beattie 2018] Beattie, N.R.; Pioso, B.J.; Sidlo, A.M.; Keul, N.D.; Wood, Z.A. Hysteresis and allostery in human UDP-glucose dehydrogenase require a flexible protein core (2018), Biochemistry, 57, 6848-6859 .
[Riegert 2021] Riegert, A.; Raushel, F. Functional and structural characterization of the UDP-glucose dehydrogenase involved in capsular polysaccharide biosynthesis from Campylobacter jejuni (2021), Biochemistry, 60, 725-734 .
[Vitale 2021] Vitale, D.L.; Caon, I.; Parnigoni, A.; Sevic, I.; Spinelli, F.M.; Icardi, A.; Passi, A.; Vigetti, D.; Alaniz, L. Initial identification of UDP-glucose dehydrogenase as a prognostic marker in breast cancer patients, which facilitates epirubicin resistance and regulates hyaluronan synthesis in MDA-MB-231 cells (2021), Biomolecules, 11, 246 .
[Weyler 2016] Weyler, C.; Bureik, M.; Heinzle, E. Selective oxidation of UDP-glucose to UDP-glucuronic acid using permeabilized Schizosaccharomyces pombe expressing human UDP-glucose 6-dehydrogenase (2016), Biotechnol. Lett., 38, 477-481 .
[Teoh 2020] Teoh, S.T.; Ogrodzinski, M.P.; Lunt, S.Y. UDP-glucose 6-dehydrogenase knockout impairs migration and decreases in vivo metastatic ability of breast cancer cells (2020), Cancer Lett., 492, 21-30 .
[Jia 2020] Jia, T.; Ge, Q.; Zhang, S.; Zhang, Z.; Liu, A.; Fan, S.; Jiang, X.; Feng, Y.; Zhang, L.; Niu, D.; Huang, S.; Gong, W.; Yuan, Y.; Shang, H. UDP-glucose dehydrogenases identification, expression, and function analyses in upland cotton (Gossypium hirsutum) (2020), Front. Genet., 11, 597890 .
[Kasimova 2018] Kasimova, A.; Kenyon, J.; Arbatsky, N.; Shashkov, A.; Popova, A.; Shneider, M.; Knirel, Y.; Hall, R. Acinetobacter baumannii K20 and K21 capsular polysaccharide structures establish roles for UDP-glucose dehydrogenase Ugd2, pyruvyl transferase Ptr2 and two glycosyltransferases (2018), Glycobiology, 28, 876-884 .
[Chen 2019] Chen, J.; Yu, Y.; Gao, J.; Yang, S. UDP-glucose dehydrogenase The first-step oxidation is an NAD+-dependent bimolecular nucleophilic substitution reaction (SN2) (2019), Int. J. Biol. Sci., 15, 341-350 .
[Lin 2020] Lin, L.H.; Chou, H.C.; Chang, S.J.; Liao, E.C.; Tsai, Y.T.; Wei, Y.S.; Chen, H.Y.; Lin, M.W.; Wang, Y.S.; Chien, Y.A.; Yu, X.R.; Chan, H.L. Targeting UDP-glucose dehydrogenase inhibits ovarian cancer growth and metastasis (2020), J. Cell. Mol. Med., 24, 11883-11902 .
[Scoglio 2016] Scoglio, S.; Lo Curcio, V.; Catalani, S.; Palma, F.; Battistelli, S.; Benedetti, S. Inhibitory effects of Aphanizomenon flos-aquae constituents on human UDP-glucose dehydrogenase activity (2016), J. Enzyme Inhib. Med. Chem., 31, 1492-1497 .
[Hengel 2020] Hengel, H.; Bosso-Lefevre, C.; Grady, G.; Szenker-Ravi, E.; Li, H.; Pierce, S.; Lebigot, E.; Tan, T.T.; Eio, M.Y.; Narayanan, G.; Utami, K.H.; Yau, M.; Handal, N.; Deigendesch, W.; Keimer, R.; Marzouqa, H.M.; Gunay-Aygun, M.; Muriello, M.J.; Verhelst, H.; Weckhuysen, S.; Mahida, S.; Naidu, S.; Thomas, T.G. Loss-of-function mutations in UDP-glucose 6-dehydrogenase cause recessive developmental epileptic encephalopathy (2020), Nat. Commun., 11, 595 .
[Arnold 2020] Arnold, J.M.; Gu, F.; Ambati, C.R.; Rasaily, U.; Ramirez-Pena, E.; Joseph, R.; Manikkam, M.; San Martin, R.; Charles, C.; Pan, Y.; Chatterjee, S.S.; Den Hollander, P.; Zhang, W.; Nagi, C.; Sikora, A.G.; Rowley, D.; Putluri, N.; Zhang, X.H.; Karanam, B.; Mani, S.A.; Sreekumar, A. UDP-glucose 6-dehydrogenase regulates hyaluronic acid production and promotes breast cancer progression (2020), Oncogene, 39, 3089-3101 .
[Wei 2017] Wei, S.; Zhang, X.Y.; Sun, Y.; Conway, L.P.; Liu, L. Discovery and biochemical characterization of UDP-Glucose dehydrogenase from Akkermansia muciniphila (2017), Protein Pept. Lett., 24, 735-741 .
[Yang 2020] Yang, Y.; Kang, L.; Wu, R.; Chen, Y.; Lu, C. Genome-wide identification and characterization of UDP-glucose dehydrogenase family genes in moso bamboo and functional analysis of PeUGDH4 in hemicellulose synthesis (2020), Sci. Rep., 10, 10124 .